crotonoyl-CoA(4-) (Homo sapiens): relations recorded in Recon X
These relations were computed from reaction records, so a cited paper may support only one of the underlying steps.

crotonoyl-CoA(4-) is produced from (R)-3-hydroxybutanoyl-CoA(4-) [PMID 7558027, 9073515]; FAD [PMID 2565344]; butyryl-CoA(4-) [PMID 1774065, 2565344, 3597357, 6240978, 7876265, 13295225 and 1 more]; coenzyme Q10 [PMID 1774065, 3081514, 3597357, 6240978, 7876265, 17603022]; glutaryl-CoA(5-) [PMID 3081514, 15274622, 18775954].
crotonoyl-CoA(4-) is used to produce (R)-3-hydroxybutanoyl-CoA(4-) [PMID 7558027, 9073515]; coenzyme Q10 [PMID 3081514]; glutaryl-CoA(5-) [PMID 3081514].
crotonoyl-CoA(4-) reacts with carbon dioxide [PMID 3081514]; ubiquinol-10 [PMID 3081514].